Nisoldipine
Rodentia, Comparative Toxicogenomics Database, MeSH D015737

Effects on cell and tissue processes:
- Nisoldipine inhibits the reaction [Phenylephrine affects regulation of membrane potential], in Aorta, Endothelium, Vascular (PMID 11191623)
